# Thiophene-2-carbonyl-CoA
KEGG compound C07347

## Properties
  Formula: C26H38N7O17P3S2
  Exact mass: 877.0978
  Mol weight: 877.67

## Reactions
  Thiophene-2-carbonyl-CoA + Reduced acceptor + Oxygen <=> 5-Hydroxythiophene-2-carbonyl-CoA + Acceptor + H2O (R05742, EC 1.14.99.35)

## Cross-references
  PubChem: 9554
  ChEBI: 15542
  J-GLOBAL: J2.765.029E
